FHOD1: pathway-derived functional interactions
Reactome functional interaction network. Organism: Homo sapiens.

FHOD1 is acted on by [expression control] ZEB1.